Mammalian TLR signaling pathway
Infection and atherosclerosis: TLR-dependent pathways. Bowei Li, et al. Cell Mol Life Sci. 2020;77(14):2751-2769. PMC7223178, Fig. 1

Mammalian TLR signaling pathway. TLR2 usually forms heterodimers with TLR1 or TLR6. On the cell membrane, TLR2-TLR1 and TLR2-TLR6 heterodimers recognize triacyl and diacyl lipopeptides, respectively. In TLR2-TLR1-ligand complex, two of the three lipid chains of triacyl lipopeptide interact with TLR2, while the third chain binds to the hydrophobic channel of TLR1. Therefore, it promotes the recognition of triacyl lipopeptides. However, TLR6 lacks hydrophobic channels, so TLR2-TLR6 heterodimer does not recognize triacyl lipid peroxides. TLR5 recognizes flagellin and depends on MyD88 pathway. TLR11 identifies pathogenic bacterial components and profilin-like molecules derived from Toxoplasma gondii. In cytoplasm, TLR3 recognizes the dsRNA of the virus. It can bind to the N and C terminals of the convex extracellular domain of TLR3, which helps to form homologous dimers through the C terminal region, thus activating the TRIF-dependent pathway. TLR7 recognizes ssRNA and activates NF-κB and IRF7 through MyD88 to induce inflammatory cytokines and IFN I, respectively. TLR9 recognizes the CpG DNA motifs of bacteria and viruses. Downstream signal transduction requires proteolytic cleavage of TLR9 by cytoproteinase. TLR9 recruits MyD88 to activate NF-κB and IRF7. The ligand of TLR10 is unknown. The only one that uses all four adapters is TLR4, which can activate both MyD88- and TRIF-dependent pathways. TLR4 recruits TIRAP on the plasma membrane and then promotes the aggregation of MyD88, triggering NF-κB translocation to the nucleus. TLR4 then relies on endocytosis of the initiator protein and is transported to the endosomes, forming signal transduction complexes with TRAM and TRIF to initiate IRF3 activation and late TRIF-dependent pathways. The main result of TLR signal transduction is to induce the production of proinflammatory cytokines and IFN I

Automatic matches of the figure's words to Homo sapiens gene names (unchecked): LTA, TLR10, TLR4, TLR2, TLR6, TLR1, TIRAP, MYD88, TLR8, TLR7, TRAF6, EDA, TRAF3, TBK1, TLR3, IRF3, IRF7
